An enzyme

## Reaction
* S-adenosyl-L-methionine + 6-hydroxymellein = S-adenosyl-L-homocysteine + 6-methoxymellein

## Reactions in KEGG
* S-Adenosyl-L-methionine + 6-Hydroxymellein <=> S-Adenosyl-L-homocysteine + 6-Methoxymellein (R03934)

## Substrates
* S-adenosyl-L-methionine; 6-hydroxymellein

## Products
* S-adenosyl-L-homocysteine; 6-methoxymellein

This enzyme is 6-hydroxymellein O-methyltransferase.
EC 2.1.1.108
Class: Transferases > Transferring one-carbon groups > Methyltransferases
Systematic name: S-adenosyl-L-methionine:6-hydroxymellein 6-O-methyltransferase
Also called: 6-hydroxymellein methyltransferase

## Comment
* 3,4-Dehydro-6-hydroxymellein can also act as acceptor. 6-Methoxymellein is a phytoalexin produced by carrot tissue.

## History
* EC 2.1.1.108 created 1992

## References
* Kurosaki F and Nishi A. A methyltransferase for synthesis of the phytoalexin 6-methoxymellein in carrot cells. FEBS Lett 227:183-186 (1988)
